EC 2.3.1.162: taxadien-5alpha-ol O-acetyltransferase (BRENDA)
Reaction: acetyl-CoA + taxa-4(20),11-dien-5alpha-ol = CoA + taxa-4(20),11-dien-5alpha-yl acetate
Class: Transferases > Acyltransferases > Transferring groups other than aminoacyl groups
Synonyms: acetyl coenzyme A:taxa-4(20),11(12)-dien-5alpha-ol O-acetyl transferase, TAX1 acetyltransferase, TAX19 acetyltransferase, taxadienol acetyl transferase, taxoid-O-acetyltransferase, TmTAT
BRENDA pathways: taxol biosynthesis
KEGG pathways: Biosynthesis of secondary metabolites; Diterpenoid biosynthesis
MetaCyc pathways: taxol biosynthesis

Protein:
- Taxus canadensis, Taxus brevifolia [Walker 2000, DeJong 2006]
- methyl jasmonate-induced cells; Taxus canadensis, Taxus cuspidata [Walker 1999]
- Q5Y9C6, Q5Y9C7 (Q5Y9C6: TAX19 acetyltransferase; Q5Y9C7: taxoid-O-acetyltransferase; TAX1 acetyltransferase); Taxus cuspidata [Chau 2004]
- TAT (Q6SPR1); Taxus x media [Kai 2004]
- TAT (Q9M6F0); Taxus cuspidata [Walker 2001, Walker 2000]

Reaction and mechanism:
- acetyl-CoA + taxa-4(20),11-dien-5alpha-ol = CoA + taxa-4(20),11-dien-5alpha-yl acetate (summary of taxol biosynthesis); Taxus cuspidata [Walker 2001]

Natural substrates and products:
- catalyzes the first acylation step of taxol biosynthesis; Taxus cuspidata, Taxus canadensis [Walker 2001, Walker 1999, Walker 2000]

Substrates and products:
- no detectable activity with taxadien-2alpha,5alpha-diol; Taxus cuspidata [Chau 2004]
- 2 acetyl-CoA + taxadien-5alpha-acetoxy-9alpha,10beta,13alpha-triol -> 2 CoA + taxadien-5alpha,9alpha,10beta-triacetoxy-13alpha-ol; Taxus cuspidata [Chau 2004]
- acetyl-CoA + farnesol -> CoA + ?; Taxus cuspidata [Walker 1999]
- acetyl-CoA + geranylgeraniol -> CoA + ?; Taxus cuspidata [Walker 1999]
- acetyl-CoA + phytol -> CoA + ?; Taxus cuspidata [Walker 1999]
- acetyl-CoA + taxa-4(20),11(12)-dien-5alpha-ol -> CoA + taxa-4(20),11-dien-5alpha-yl acetate; Taxus cuspidata, Taxus canadensis [Walker 2001, Walker 1999, Walker 2000]
- acetyl-CoA + taxadien-2alpha,5alpha,10beta-triol -> CoA + taxadien-10beta-acetoxy-2alpha,5alpha-diol; Taxus cuspidata [Chau 2004]
- acetyl-CoA + taxadien-2alpha,5alpha,10beta-triol -> CoA + taxadien-5alpha-acetoxy-2alpha,10beta-diol; Taxus cuspidata [Chau 2004]
- acetyl-CoA + taxadien-2alpha,5alpha-diol -> CoA + taxadien-5alpha-acetoxy-2alpha-ol; Taxus cuspidata [Chau 2004]
- acetyl-CoA + taxadien-5alpha,9alpha,10beta,13alpha-tetraol -> CoA + taxadien-10beta-acetoxy-5alpha,9alpha,13alpha-triol; Taxus cuspidata [Chau 2004]
- acetyl-CoA + taxadien-5alpha,9alpha,10beta,13alpha-tetraol -> CoA + taxadien-13alpha-acetoxy-5alpha,9alpha,10beta-triol; Taxus cuspidata [Chau 2004]
- acetyl-CoA + taxadien-5alpha-acetoxy-9alpha,10beta,13alpha-triol -> CoA + taxadien-5alpha,13alpha-diacetoxy-9alpha,10beta-diol; Taxus cuspidata [Chau 2004]
- acetyl-CoA + taxadien-5alpha-ol -> CoA + taxadien-5alpha-yl acetate; Taxus cuspidata [Chau 2004]
- acetyl-CoA + taxadienol -> CoA + ?; Taxus cuspidata [Walker 1999]

Metals and ions:
- monovalent and divalent cations show no effect on the enzyme; Taxus cuspidata, Taxus canadensis [Walker 1999]

Inhibitors (-):
- CoA (weak); Taxus canadensis, Taxus cuspidata [Walker 1999]
- N-ethylmaleimide (weak); Taxus canadensis, Taxus cuspidata [Walker 1999]
- p-hydroxymercuribenzoate (weak); Taxus canadensis, Taxus cuspidata [Walker 1999]

KM:
- 0.0042 mM for taxa-4(20),11-dien-5alpha-ol; Taxus cuspidata, Taxus canadensis [Walker 1999]
- 0.005 mM for taxadien-5alpha-ol; Taxus cuspidata [Chau 2004]
- 0.0055 mM for acetyl-CoA; Taxus cuspidata, Taxus canadensis [Walker 1999]
- 0.0086 mM for taxadien-5alpha-ol; Taxus cuspidata [Chau 2004]
- 0.0129 mM for taxadien-2alpha,5alpha,10beta-triol; Taxus cuspidata [Chau 2004]
- 0.0173 mM for taxadien-5alpha,9alpha,10beta,13alpha-tetraol; Taxus cuspidata [Chau 2004]
- 0.0239 mM for taxadien-2alpha,5alpha-diol; Taxus cuspidata [Chau 2004]
- 0.0415 mM for taxadien-2alpha,5alpha,10beta-triol; Taxus cuspidata [Chau 2004]
- 0.0453 mM for taxadien-5alpha,9alpha,10beta,13alpha-tetraol; Taxus cuspidata [Chau 2004]
- 0.0835 mM for taxadien-5alpha-acetoxy-9alpha,10beta,13alpha-triol; Taxus cuspidata [Chau 2004]
- 0.2794 mM for taxadien-5alpha-acetoxy-9alpha,10beta,13alpha-triol; Taxus cuspidata [Chau 2004]

kcat:
- 11.91 s-1 for taxadien-5alpha,9alpha,10beta,13alpha-tetraol; Taxus cuspidata [Chau 2004]
- 145 s-1 for taxadien-5alpha-acetoxy-9alpha,10beta,13alpha-triol; Taxus cuspidata [Chau 2004]
- 15.47 s-1 for taxadien-5alpha,9alpha,10beta,13alpha-tetraol; Taxus cuspidata [Chau 2004]
- 27.92 s-1 for taxadien-2alpha,5alpha,10beta-triol; Taxus cuspidata [Chau 2004]
- 29.59 s-1 for taxadien-5alpha-ol; Taxus cuspidata [Chau 2004]
- 297.9 s-1 for taxadien-5alpha-acetoxy-9alpha,10beta,13alpha-triol; Taxus cuspidata [Chau 2004]
- 4.28 s-1 for taxadien-5alpha-ol; Taxus cuspidata [Chau 2004]
- 5.77 s-1 for taxadien-2alpha,5alpha,10beta-triol; Taxus cuspidata [Chau 2004]
- 52.13 s-1 for taxadien-2alpha,5alpha-diol; Taxus cuspidata [Chau 2004]

Source tissue:
- no expression in fruits; Taxus x media [Kai 2004]
- leaf (strong expression); Taxus x media [Kai 2004]
- stem (weak expression); Taxus x media [Kai 2004]

Variants:
- reconstruction of taxoid biosynthesis in Saccharomyces cerevisiae by simultaneous expression of five early pathway steps starting from isoprenoid precursors. Production of taxadiene reaches levels of 0.7 mg/l in YPG media and 1.0 mg/l in selective media; Taxus brevifolia [DeJong 2006]

Subunits:
- x * 49000, calculation from nucleotide sequence; Taxus x media [Kai 2004]
- x * 50000, SDS-PAGE; Taxus brevifolia [DeJong 2006]

Molecular weight:
- 49000 Da (x * 49000, calculation from nucleotide sequence); Taxus x media [Kai 2004]
- 49080 Da (recombinant enzyme, calculated from amino acid composition); Taxus canadensis [Walker 2000]
- 50000 Da (gel chromatography); Taxus cuspidata, Taxus canadensis [Walker 1999]
- 50000 Da (x * 50000, SDS-PAGE); Taxus brevifolia [DeJong 2006]

pH optimum:
- 9 (pI: 4.7); Taxus cuspidata, Taxus canadensis [Walker 1999]

pH range:
- 7.5-10 (50% of maximal activity at pH 7.50 and pH 10.0, enzyme inactive at pH 11.0); Taxus cuspidata, Taxus canadensis [Walker 1999]

pI:
- 5.4 (calculation from nucleotide sequence); Taxus x media [Kai 2004]

Cloning:
- expression in Escherichia coli; Taxus cuspidata, Taxus canadensis [Walker 2000]

Purification:
- 800fold purification; Taxus canadensis [Walker 2000]
- partially; Taxus cuspidata, Taxus canadensis [Walker 1999]

Application:
- medicine (understanding of biosynthetic pathway of taxol, target: possibly biological production of taxol, taxol or paclitaxel is now well established as a potent chemotherapeutic drug); Taxus cuspidata, Taxus canadensis [Walker 1999, Walker 2000]

Names used:
- TAX1 acetyltransferase; Taxus cuspidata [Chau 2004]
- TAX19 acetyltransferase; Taxus cuspidata [Chau 2004]
- taxadienol acetyl transferase; Taxus x media [Kai 2004]
- taxoid-O-acetyltransferase; Taxus cuspidata [Chau 2004]
- TmTAT; Taxus x media [Kai 2004]

References:
[Walker 2001] Walker, K.; Croteau, R. Taxol biosynthetic genes (2001), Phytochemistry, 58, 1-7.
[Walker 1999] Walker, K.; Ketchum, R.E.; Hezari, M.; Gatfield, D.; Goleniowski, M.; Barthol, A.; Croteau, R. Partial purification and characterization of acetyl coenzyme A: taxa-4(20),11(12)-dien-5alpha-ol O-acetyl transferase that catalyzes the first acylation step of taxol biosynthesis (1999), Arch. Biochem. Biophys., 364, 273-279.
[Walker 2000] Walker, K.; Schoendorf, A.; Croteau, R. Molecular cloning of a taxa-4(20),11(12)-dien-5a-ol-O-acetyl transferase cDNA from taxus and functional expression in Escherichia coli (2000), Arch. Biochem. Biophys., 374, 371-380.
[Chau 2004] Chau, M.; Walker, K.; Long, R.; Croteau, R. Regioselectivity of taxoid-O-acetyltransferases: heterologous expression and characterization of a new taxadien-5alpha-ol-O-acetyltransferase (2004), Arch. Biochem. Biophys., 430, 237-246.
[Kai 2004] Kai, G.; Miao, Z.; Qiu, C.; Zhang, L.; Zhao, L.; Li, Z.; Xu, T.; Zhang, L.; Gong, Y.; Zhao, D.; Liu, D.; Sun, X.; Tang, K. Molecular cloning and characterization of a taxadienol acetyl transferase cDNA from Taxus x media (2004), Plant Sci., 167, 759-764.
[DeJong 2006] DeJong, J.H.; Liu, Y.; Bollon, A.P.; Long, R.M.; Jennewein, S.; Williams, D.; Croteau, R.B. Genetic engineering of taxol biosynthetic genes in Saccharomyces cerevisiae (2006), Biotechnol. Bioeng., 93, 212-224.